Left side:
- 1-acyl-2-hexadecenoyl-sn-glycero-3-phosphate [1-acyl-2-hexadecenoyl-sn-glycero-3-phosphate(2−)]: CHEBI:77811; formula C20H34O8PR, charge -2; SMILES *C(=O)OC[C@H](COP(=O)([O-])[O-])OC(*)=O
- H2O [water]: CHEBI:15377; formula H2O, charge 0; SMILES O
Right side:
- 2-hexadecenoyl-sn-glycero-3-phosphate [2-16:1-lysophosphatidate(2−)]: CHEBI:77810; formula C19H35O7P, charge -2; SMILES *C(=O)O[C@H](CO)COP(=O)([O-])[O-]
- a fatty acid [fatty acid anion]: CHEBI:28868; formula CO2R, charge -1; SMILES *C(=O)[O-]
- H(+) [hydron]: CHEBI:15378; formula H, charge 1; SMILES [H+]
Reaction SMILES (left to right): *C(=O)OC[C@H](COP(=O)([O-])[O-])OC(*)=O.[H]O[H]>>*C(=O)O[C@H](CO)COP(=O)([O-])[O-].*C(=O)[O-].[H+]
Status: approved, chemically balanced.

Literature: PMID:12063250

These participants make up RHEA:41171: 1-acyl-2-hexadecenoyl-sn-glycero-3-phosphate + H2O = 2-hexadecenoyl-sn-glycero-3-phosphate + a fatty acid + H(+)
Gene Ontology function: GO:0008970 glycerophospholipid phospholipase A1 activity
Specific form of: a 1,2-diacyl-sn-glycero-3-phosphate + H2O = a 2-acyl-sn-glycerol 3-phosphate + a fatty acid + H(+) (RHEA:44648)
